A KEGG ortholog group

[Pathways]
  Wnt signaling pathway (map04310)
  Osteoclast differentiation (map04380)
  IL-17 signaling pathway (map04657)
  Human T-cell leukemia virus 1 infection (map05166)

[Functional classification]
  KEGG Orthology (KO) > Brite Hierarchies > Protein families: genetic information processing > Transcription factors
  Transcription factors > Eukaryotic type > Basic leucine zipper (bZIP) > AP-1(-like) components, Fos

The ortholog described above: fos-like antigen 1
KEGG ortholog K04502
Symbol: FOSL1

[Genes in model organisms]
  Homo sapiens (human): FOSL1
  Mus musculus (house mouse): Fosl1
  Rattus norvegicus (rat): Fosl1
  Danio rerio (zebrafish): fosl1a

[References]
  Matsui M et al. Isolation of human fos-related genes and their expression during monocyte-macrophage differentiation. Oncogene 5:249-55 (1990) PMID:2107490
